EPM2AIP1: innate immunity interactions
Curated in InnateDB. Organism: Homo sapiens.

EPM2AIP1 interacts with ACTN1 (physical association). two hybrid, PMID 25416956